Gbp2b (MGI:MGI:95666)
GO-CAM causal activity model. Organism: Mus musculus.

Annotated activities:
- Gbp2b has GMP binding [PMID 3927587]
- Gbp2b acts causally upstream of or within cellular response to type II interferon [PMID 18025219]
- Gbp2b acts causally upstream of or within defense response to Gram-positive bacterium [PMID 21551061]
- Gbp2b acts causally upstream of or within defense response to protozoan [PMID 18025219]
- Gbp2b acts causally upstream of or within adhesion of symbiont to host [PMID 18025219]
- Gbp2b acts causally upstream of or within cellular response to interferon-beta [PMID 19158679]
Other statements:
- Gbp2b (located in cytoplasmic vesicle) [PMID 18025219]
- Gbp2b (located in symbiont-containing vacuole membrane) [PMID 18025219]